A biochemical reaction

Equation
ATP + alpha,omega-Dicarboxylic acid + CoA <=> AMP + Diphosphate + omega-Carboxyacyl-CoA

Compounds
- ATP (C00002, C10H16N5O13P3)
- CoA (C00010, C21H36N7O16P3S)
- Diphosphate (C00013, H4P2O7)
- AMP (C00020, C10H14N5O7P)
- omega-Carboxyacyl-CoA (C03188, C23H36N7O19P3S(CH2)n)
- alpha,omega-Dicarboxylic acid (C04025, C2H2O4(CH2)n)

Substrate-product pairs
- CoA / omega-Carboxyacyl-CoA (RC00004)
- omega-Carboxyacyl-CoA / alpha,omega-Dicarboxylic acid (RC00014)

The reaction described above: alpha(omega)-dicarboxylic acid:CoA ligase (AMP-forming)
KEGG reaction R04157

Enzymes
- dicarboxylate---CoA ligase (EC 6.2.1.23)

Cross-references
- RHEA: 14292
